RHEA:29183: menaquinol-8 + 2 O2 = 2 superoxide + menaquinone-8 + 2 H(+)

Left side:
- menaquinol-8: CHEBI:61684; formula C51H74O2, charge 0; SMILES CC(C)=CCC/C(C)=C/CC/C(C)=C/CC/C(C)=C/CC/C(C)=C/CC/C(C)=C/CC/C(C)=C/CC/C(C)=C/Cc1c(C)c(O)c2ccccc2c1O
- 2 x O2 [dioxygen]: CHEBI:15379; formula O2, charge 0; SMILES O=O
Right side:
- 2 x superoxide: CHEBI:18421; formula O2, charge -1; SMILES [O][O-]
- 2 x H(+) [hydron]: CHEBI:15378; formula H, charge 1; SMILES [H+]
- menaquinone-8: CHEBI:44027; formula C51H72O2, charge 0; SMILES CC(C)=CCC/C(C)=C/CC/C(C)=C/CC/C(C)=C/CC/C(C)=C/CC/C(C)=C/CC/C(C)=C/CC/C(C)=C/CC1=C(C)C(=O)c2ccccc2C1=O
Reaction SMILES (left to right): CC(C)=CCC/C(C)=C/CC/C(C)=C/CC/C(C)=C/CC/C(C)=C/CC/C(C)=C/CC/C(C)=C/CC/C(C)=C/CC1=C(O)C2=CC=CC=C2C(O)=C1C.O=O.O=O>>[O][O-].[O][O-].CC(C)=CCC/C(C)=C/CC/C(C)=C/CC/C(C)=C/CC/C(C)=C/CC/C(C)=C/CC/C(C)=C/CC/C(C)=C/C/C1=C(\C)C(=O)C2=CC=CC=C2C1=O.[H+].[H+]
Status: approved, chemically balanced.

Literature: PMID:15613473
